# pyrimidine precursor biosynthesis enzyme
KEGG ortholog K18278
Symbol: THI5

## Reactions catalysed
- Pyridoxal phosphate + L-Histidine <=> 4-Amino-2-methyl-5-(phosphooxymethyl)pyrimidine (R10686)

## Pathways
- Thiamine metabolism (map00730)
- Metabolic pathways (map01100)
- Biosynthesis of cofactors (map01240)

## Modules
- Thiamine biosynthesis, pyridoxal-5P => TMP/thiamine/TPP (M00898)

## Genes in model organisms
- Saccharomyces cerevisiae (budding yeast): THI13, THI5, THI11, THI12
- Schizosaccharomyces pombe (fission yeast): nmt1

## Cross-references
- COG: COG0715

## References
- Wightman R and Meacock PA. The THI5 gene family of Saccharomyces cerevisiae: distribution of homologues among the hemiascomycetes and functional redundancy in the aerobic biosynthesis of thiamin from pyridoxine. Microbiology 149:1447-60 (2003) doi:10.1099/mic.0.26194-0
